Relations of Homo sapiens 2-acetyl-1-alkyl-sn-glycero-3-phosphocholine in HumanCyc, through Pathway Commons
These relations were computed from reaction records, so a cited paper may support only one of the underlying steps.

2-acetyl-1-alkyl-sn-glycero-3-phosphocholine is produced from 1-alkyl-sn-glycero-3-phosphocholine; acetyl-CoA(4-).
2-acetyl-1-alkyl-sn-glycero-3-phosphocholine is used to produce 1-alkyl-sn-glycero-3-phosphocholine [PMID 7669037, 8028668, 8675689, 8955149]; acetate [PMID 7669037, 8028668, 8675689, 8955149].